Organism: Prochlorococcus marinus (strain NATL2A)

Sub-pathway: L-isoleucine from 2-oxobutanoate
Step 2 of 4: Ketol-acid reductoisomerase (NADP(+)), gene ilvC (PMN2A_0881), UniProt Q46JF6, EC 1.1.1.86
  (2R)-2,3-dihydroxy-3-methylbutanoate + NADP(+) = (2S)-2-acetolactate + NADPH + H(+) [RHEA:22068]
  (2R,3R)-2,3-dihydroxy-3-methylpentanoate + NADP(+) = (S)-2-ethyl-2-hydroxy-3-oxobutanoate + NADPH + H(+) [RHEA:13493]
  Cofactors: Mg(2+)
  Evidence for the pathway: by sequence model
Step 3 of 4: Dihydroxy-acid dehydratase, gene ilvD (PMN2A_0180), UniProt Q46LF6, EC 4.2.1.9
  (2R)-2,3-dihydroxy-3-methylbutanoate => 3-methyl-2-oxobutanoate + H2O [RHEA:24809]
  (2R,3R)-2,3-dihydroxy-3-methylpentanoate => (S)-3-methyl-2-oxopentanoate + H2O [RHEA:27694]
  Cofactors: [2Fe-2S] cluster, Mg(2+)
  Function: Functions in the biosynthesis of branched-chain amino acids. Catalyzes the dehydration of (2R,3R)-2,3-dihydroxy-3-methylpentanoate (2,3-dihydroxy-3-methylvalerate) into 2-oxo-3-methylpentanoate (2-oxo-3-methylvalerate) and of (2R)-2,3-dihydroxy-3-methylbutanoate (2,3-dihydroxyisovalerate) into 2-oxo-3-methylbutanoate (2-oxoisovalerate), the penultimate precursor to L-isoleucine and L-valine, respectively.
  Evidence for the pathway: by sequence model

Pathway: L-isoleucine biosynthesis (amino-acid biosynthesis) in Prochlorococcus marinus (strain NATL2A).
